The Bactericidal Permeability Increasing Protein (BPIP) Family (TC 1.C.40)

Transporter Classification Database family. Class 1: Channels/Pores; subclass 1.C: Pore-Forming Toxins (Proteins and Peptides).

The BPI protein is produced within the granules of neutrophiles (polymorphonuclear leukocytes) of mammals. They have bacteriocidal activity against many species of Gram-negative bacteria. The cationic N-terminal half of the protein has high affinity for the anionic LPS-containing outer membranes of these bacteria. BPIP can neutralize the toxic effects of LPS in humans.

The structure of BPIP's reveals a novel protein fold with two similar domains that give the protein two-fold symmetry. Two phospholipids are bound in a polar pocket of the protein.

While BPIP and lipopolysaccharide binding protein (LBP) are concerned with host responses to bacterial infections and LPS, respectively, other homologues such as CETP and PLTP (see below) and other lipid transport proteins regulate the sizes of LDL and HDL in the plasma of mammals. This family is called the BPI/LBP by SwissProt.